L-isoleucine degradation in Bos taurus (Bovine)

Class: Amino-acid degradation

Member: Short/branched chain specific acyl-CoA dehydrogenase, mitochondrial, gene ACADSB, UniProt Q5EAD4, EC 1.3.8.1, 1.3.8.5
  a short-chain 2,3-saturated fatty acyl-CoA + oxidized [electron-transfer flavoprotein] + H(+) => a short-chain (2E)-enoyl-CoA + reduced [electron-transfer flavoprotein] [RHEA:47196]
  2-methylbutanoyl-CoA + oxidized [electron-transfer flavoprotein] + H(+) => (2E)-2-methylbut-2-enoyl-CoA + reduced [electron-transfer flavoprotein] [RHEA:43780]
  (2S)-2-methylbutanoyl-CoA + oxidized [electron-transfer flavoprotein] + H(+) => (2E)-2-methylbut-2-enoyl-CoA + reduced [electron-transfer flavoprotein] [RHEA:48256]
  (2R)-2-methylbutanoyl-CoA + oxidized [electron-transfer flavoprotein] + H(+) => ethylacryloyl-CoA + reduced [electron-transfer flavoprotein] [RHEA:65296]
  2-methylpropanoyl-CoA + oxidized [electron-transfer flavoprotein] + H(+) => 2-methylpropenoyl-CoA + reduced [electron-transfer flavoprotein] [RHEA:44180]
  valproyl-CoA + oxidized [electron-transfer flavoprotein] + H(+) => (2E)-2-propylpent-2-enoyl-CoA + reduced [electron-transfer flavoprotein] [RHEA:65344]
  butanoyl-CoA + oxidized [electron-transfer flavoprotein] + H(+) => (2E)-butenoyl-CoA + reduced [electron-transfer flavoprotein] [RHEA:24004]
  hexanoyl-CoA + oxidized [electron-transfer flavoprotein] + H(+) => (2E)-hexenoyl-CoA + reduced [electron-transfer flavoprotein] [RHEA:43464]
  Cofactors: FAD
  Location: Mitochondrion matrix
  Evidence for the pathway: by similarity
Member: 3-hydroxyacyl-CoA dehydrogenase type-2, gene HSD17B10, UniProt O02691, EC 1.1.1.35, 1.1.1.62, 1.1.1.239, 1.1.1.178, 1.1.1.53, 1.1.1.159
  a (3S)-3-hydroxyacyl-CoA + NAD(+) <=> a 3-oxoacyl-CoA + NADH + H(+) [RHEA:22432]
  (2S,3S)-3-hydroxy-2-methylbutanoyl-CoA + NAD(+) => 2-methyl-3-oxobutanoyl-CoA + NADH + H(+) [RHEA:13281]
  testosterone + NAD(+) => androst-4-ene-3,17-dione + NADH + H(+) [RHEA:14929]
  17beta-hydroxy-5alpha-androstan-3-one + NADH + H(+) => 5alpha-androstane-3alpha,17beta-diol + NAD(+) [RHEA:42004]
  17beta-estradiol + NAD(+) => estrone + NADH + H(+) [RHEA:24612]
  cholate + NAD(+) => 3alpha,12alpha-dihydroxy-7-oxo-5beta-cholanate + NADH + H(+) [RHEA:19409]
  (3S)-3-hydroxybutanoyl-CoA + NAD(+) <=> acetoacetyl-CoA + NADH + H(+) [RHEA:30799]
  (3S)-hydroxyoctanoyl-CoA + NAD(+) <=> 3-oxooctanoyl-CoA + NADH + H(+) [RHEA:31195]
  (3S)-hydroxyhexadecanoyl-CoA + NAD(+) <=> 3-oxohexadecanoyl-CoA + NADH + H(+) [RHEA:31159]
  17beta-hydroxy-5alpha-androstan-3-one + NAD(+) => 5alpha-androstan-3,17-dione + NADH + H(+) [RHEA:41992]
  5alpha-pregnan-20beta-ol-3-one + NAD(+) => 5alpha-pregnane-3,20-dione + NADH + H(+) [RHEA:42008]
  3alpha-hydroxy-5alpha-pregnan-20-one + NAD(+) => 5alpha-pregnane-3,20-dione + NADH + H(+) [RHEA:41980]
  cortisone + NAD(+) => 17alpha-hydroxypregn-4-en-3,11,20-trione-21-al + NADH + H(+) [RHEA:42016]
  11-dehydrocorticosterone + NAD(+) => pregn-4-ene-3,11,20,21-tetraone + NADH + H(+) [RHEA:42020]
  cortisol + NAD(+) => 11beta,17alpha-dihydroxypregn-4-ene-3,20,21-trione + NADH + H(+) [RHEA:42012]
  chenodeoxycholate + NAD(+) => 7-oxolithocholate + NADH + H(+) [RHEA:42036]
  ursodeoxycholate + NAD(+) => 7-oxolithocholate + NADH + H(+) [RHEA:42028]
  3beta,7beta-dihydroxy-5beta-cholan-24-oate + NAD(+) => 3beta-hydroxy-7-oxo-5beta-cholan-24-oate + NADH + H(+) [RHEA:42024]
  Location: Mitochondrion. Mitochondrion matrix, mitochondrion nucleoid
  Function: Mitochondrial dehydrogenase involved in pathways of fatty acid, branched-chain amino acid and steroid metabolism. Acts as (S)-3-hydroxyacyl-CoA dehydrogenase in mitochondrial fatty acid beta-oxidation, a major degradation pathway of fatty acids. Catalyzes the third step in the beta-oxidation cycle, namely the reversible conversion of (S)-3-hydroxyacyl-CoA to 3-ketoacyl-CoA. Preferentially accepts straight medium- and short-chain acyl-CoA substrates with highest efficiency for (3S)-hydroxybutanoyl-CoA. Acts as 3-hydroxy-2-methylbutyryl-CoA dehydrogenase in branched-chain amino acid catabolic pathway. Catalyzes the oxidation of 3-hydroxy-2-methylbutanoyl-CoA into 2-methyl-3-oxobutanoyl-CoA, a step in isoleucine degradation pathway. Has hydroxysteroid dehydrogenase activity toward steroid hormones and bile acids. Catalyzes the oxidation of 3alpha-, 17beta-, 20beta- and 21-hydroxysteroids and 7alpha- and 7beta-hydroxy bile acids. Oxidizes allopregnanolone/brexanolone at the 3alpha-hydroxyl group, which is known to be critical for the activation of gamma-aminobutyric acid receptors (GABAARs) chloride channel. Has phospholipase C-like activity toward cardiolipin and its oxidized species. Likely oxidizes the 2'-hydroxyl in the head group of cardiolipin to form a ketone intermediate that undergoes nucleophilic attack by water and fragments into diacylglycerol, dihydroxyacetone and orthophosphate. Has higher affinity for cardiolipin with oxidized fatty acids and may degrade these species during the oxidative stress response to protect cells from apoptosis. By interacting with intracellular amyloid-beta, it may contribute to the neuronal dysfunction associated with Alzheimer disease (AD). Essential for structural and functional integrity of mitochondria.
  Function: In addition to mitochondrial dehydrogenase activity, moonlights as a component of mitochondrial ribonuclease P, a complex that cleaves tRNA molecules in their 5'-ends. Together with TRMT10C/MRPP1, forms a subcomplex of the mitochondrial ribonuclease P, named MRPP1-MRPP2 subcomplex, which displays functions that are independent of the ribonuclease P activity. The MRPP1-MRPP2 subcomplex catalyzes the formation of N(1)-methylguanine and N(1)-methyladenine at position 9 (m1G9 and m1A9, respectively) in tRNAs; HSD17B10/MRPP2 acting as a non-catalytic subunit. The MRPP1-MRPP2 subcomplex also acts as a tRNA maturation platform: following 5'-end cleavage by the mitochondrial ribonuclease P complex, the MRPP1-MRPP2 subcomplex enhances the efficiency of 3'-processing catalyzed by ELAC2, retains the tRNA product after ELAC2 processing and presents the nascent tRNA to the mitochondrial CCA tRNA nucleotidyltransferase TRNT1 enzyme. Associates with mitochondrial DNA complexes at the nucleoids to initiate RNA processing and ribosome assembly.
  Evidence for the pathway: by similarity
